Regulon: HutR regulon
Organism: Staphylococcus aureus subsp. aureus N315
Source: RegPrecise 3
Regulator type: Transcription factor
Regulation mode: activator (repressor)
Size: 4 genes in 3 operons
Method: comparative genomics reconstruction; positions are relative to the first gene's start codon
Biological process: Histidine utilization
Effector: Histidine
Regulator family: LysR
Regulator locus tag: SA2123
Regulog: HutR - Staphylococcaceae

Regulated operons:
- hutP. Site: ATAATTAGTTAATTTGT at -155 (score 5.1). Genes: hutP (SA0308): predicted histidine transporter.
- hutU-hutI. Site: ATAATTAGTTTATTTAT at -122 (score 6.2). Genes: hutU (SA2122): urocanate hydratase; hutI (SA2121): imidazolonepropionase.
- hutR. Site: ATAAATAAACTAATTAT at -54 (score 6.2). Genes: hutR (SA2123): predicted regulator of histidine utilization, LysR family.
